# Sbp
Organism: Mus musculus
Protein name: Prostatic spermine-binding protein

Receptors in cell-cell communication lists:
- A0A0A6YVY4: listed by OmniPath ligrecextra; PMID 20802527
- A0A0J9YTV4: listed by OmniPath ligrecextra; PMID 20802527
- A0A0R4J0N8: listed by OmniPath ligrecextra; stimulation; PMID 20802527
- G3X8Y8: listed by OmniPath ligrecextra; PMID 20802527
- Tlr4 (Toll-like receptor 4): listed by OmniPath ligrecextra; PMID 20802527